Disease: Revesz syndrome
KEGG disease H00921
Also called: Dyskeratosis congenita, autosomal dominant 5; Exudative retinopathy with bone marrow failure
Category: Congenital malformation

Revesz syndrome is a rare congenital disorder characterized by bilateral exudative retinopathy, severe aplastic anaemia, intrauterine growth retardation, fine sparse hair, reticulate skin pigmentation, ataxia because of cerebellar hypoplasia, cerebral calcification, and progressive psychomotor retardation. Revesz syndrome has many of the features of dyskeratosis congenita. Exudative retinopathy is a diagnostic criterion to establish the diagnosis.

## Genes
* TINF2 (TERF1 interacting nuclear factor 2)

## Parent group
* Dyskeratosis congenita

## Classification
* Human diseases in ICD-11 classification > 03 Diseases of the blood or blood-forming organs > Anaemias or other erythrocyte disorders > 3A70  Aplastic anaemia

## Cross-references
* ICD-11: 3A70.0
* MeSH: C538371
* OMIM: 268130

## References
* Riyaz A et al. Revesz syndrome. Indian J Pediatr 74:862-3 (2007) doi:10.1007/s12098-007-0155-2
* Savage SA. Dyskeratosis Congenita GeneReviews (1993)
* Walne AJ et al. TINF2 mutations result in very short telomeres: analysis of a large cohort of patients with dyskeratosis congenita and related bone marrow failure syndromes. Blood 112:3594-600 (2008) doi:10.1182/blood-2008-05-153445
* Revesz T et al. Bilateral retinopathy, aplastic anaemia, and central nervous system abnormalities: a new syndrome? J Med Genet 29:673-5 (1992) PMID:1404302
